EC 2.7.10.2: non-specific protein-tyrosine kinase (BRENDA) (part 22 of 31)

Subunits:
- Csk and CHK require conserved hydrophobicity in the SH2-kinase linker for catalytic activity; Homo sapiens [Mikkola 2003]
- Csk structure analysis, PDB code 1K9A, compared to tyrosine kinase Hsk, PDB code 1QCF; Homo sapiens [Lin 2005a]
- PTK domain structure, the C-terminal doamin called FRNK, i.e. Fak-related-non-kinase, comprises several docking regions, overview; Homo sapiens [Angelucci 2007]
- SFKs show active and inactive comformations depending on the tyrosine phosphorylation status, the inactive conformation is stabilized by intramolecular interactions, schematic modeling, overview; Homo sapiens [Chong 2005]
- SH3 domain structures, ligand binding structures; Homo sapiens [Nore 2003]
- chimeric ALK-MYH9 probably lacks a functional oligomerization domain; Homo sapiens [Lamant 2003]
- domain structure including catalytic and ligand binding domains, and an activation loop spanning from Asp994 to Glu1024, the domains are termed JH1 to JH7, overview; Mus musculus [Wallace 2006]
- domain structure including catalytic and ligand binding domains, and an activation loop, the domains are termed JH1 to JH7, overview; Drosophila melanogaster, Homo sapiens [Wallace 2006]
- enzyme consists of an N-terminal myristoyl group, a unique segment, a SH2 and a SH3 domain, protein-tyrosine kinase domain, and a C-terminal regulatory domain, Src protein-tyrosine kinase structure and organization, overview; Gallus gallus, Rous sarcoma virus [Roskoski 2004]
- enzyme consists of an N-terminal myristoyl group, a unique segment, a SH2 and a SH3 domain, protein-tyrosine kinase domain, and a C-terminal regulatory domain, Src protein-tyrosine kinase structure and organization, overview, active and inactive conformation of Src, structure of Csk; Homo sapiens [Roskoski 2004]
- enzyme structure analysis, molecular dynamics simulations, structure of the N-terminal cap, residues 65-82, overview; Homo sapiens [Nagar 2006]
- molecular modeling of the active site of wild-type and mutant Jak2, overview; Mus musculus [Frenzel 2006]
- role of the SH3 domain in Fyn binding and tyrosine phosphorylation of NaV1.2 channels, overview; Homo sapiens [Beacham 2007]
- the N-terminus of Fes contains the FCH, i.e. Fps/Fes/Fer/CIP4 homology, domain, which is unique to the Fes/Fer kinase family, followed by three coiled-coil domains and an SH2, i.e. Src-homology 2, domain, the catalytic region Fes-CR is located at the C-terminus of the protein; Homo sapiens [Gnemmi 2007]
- the NH2-terminal unique domain, the Src homology SH 4 region, is required for membrane attachment, SH4 is followed by the regulatory SH3 and SH2 domains, which are highly conserved and bind proline-rich and phosphotyrosyl regions, respectively; Mus musculus, Homo sapiens, Rattus norvegicus [Okutani 2006]
- the Src PTK Pyk-2 is part of the P-110 protein; Homo sapiens [Piccardoni 2004]
- the enzyme consists of a kinase core and 2 noncatalytic portions SH2 and SH3; eukaryota [Adams 2001]
- x * 120000, SDS-PAGE; Homo sapiens [Montresor 2013]
- x * 32000, SDS-PAGE; Sus scrofa [Tardif 2003]
- x * 32641.6 calculated, x * 32643, mass spectrometry; Homo sapiens [Marcotte 2010]
- x * 57000, calculation from nucleotide sequence; Xenopus laevis [Steele 1989b]
- x * 60000, calculation from nucleotide sequence; Xenopus laevis [Steele 1985]
- x * 60368, calculation from nucleotide sequence; Canis lupus familiaris [Zhao 1995]
- x * 60801, calculation from nucleotide sequence; Homo sapiens [Sukegawa 1987]
- x * 60911, calculation from nucleotide sequence; Gallus gallus [Zheng 1989]
- x * 61113, calculation from nucleotide sequence; Avian sarcoma virus [Neckameyer 1985]
- x * 62000, recombinant Yes-kinase, SDS-PAGE; Danio rerio [Tsai 2005]
- x * 70000, about, ZAP-70, SDS-PAGE; Homo sapiens [Brdicka 2005]
- x * 75000, about, Syk, SDS-PAGE; Mus musculus [Gevrey 2005]
- x * 77000, recombinant GST-fusion Chk, SDS-PAGE, x * 50000, proteolytic fragment of recombinant GST-fusion Chk, SDS-PAGE; Homo sapiens [Ayrapetov 2003]
- x * 81000, Wzc and Etk, SDS-PAGE; Escherichia coli K-12 [Lacour 2006]
- x * 87000, SDS-PAGE; Mus musculus [Honda 1995]
- x * 93000, calculation from nucleotide sequence; Homo sapiens [Alcalay 1990]
- x * 93390, calculation from nucleotide sequence; Homo sapiens [Alcalay 1990]
- x * 95000, calculation from nucleotide sequence; Homo sapiens [Hao 1989]
- homodimer (the Btk PH domain forms a homodimer); Homo sapiens [Murayama 2008]

Molecular weight:
- determination of secondary structure of the SH2 domain for Hck; Homo sapiens [Zhang 1997]
- secondary structure; Gallus gallus [Williams 1997]
- sequence of the transforming polyprotein of the McDonough strain of feline sarcoma virus includes 231 nucleotides specifying a leader peptide, 1,377 nucleotides encoding most of the feline leukemia virus-derived gag gene, and 2,969 nucleotides representing the viral transforming gene v-fms; Feline sarcoma virus [Hampe 1984]
- the v-fgr oncogene appears to have arisen as a result of recombinational events involving two distinct cellular genes, one coding for a structural protein and the other for a protein kinase; Feline sarcoma virus [Semba 1985]
- v-fps domain in PRCII encodes a polypeptide with a molecular weight of ca. 60500 Da fused to a portion of the polyprotein encoded by the viral structural gene gag. The hybrid gag-fps polyprotein of PRCII has a molecular weight of about 98100 Da; Avian sarcoma virus [Huang 1984]
- 117000 Da (determined by SDS-PAGE and Western Blot analysis); Homo sapiens [Anand 2008]
- 120000 Da (x * 120000, SDS-PAGE); Homo sapiens [Montresor 2013]
- 125000 Da; Homo sapiens [Kawamura 1994]
- 125000 Da (determined by SDS-PAGE and Western Blot analysis); Rattus norvegicus [Shani 2009]
- 130000 Da; Homo sapiens [Wilks 1991]
- 130000 Da (approximately); Drosophila melanogaster, Mus musculus, Homo sapiens [Wallace 2006]
- 31000 Da (determined by SDS-PAGE and Western Blot analysis); Bos taurus [Bordeleau 2008]
- 32000 Da (x * 32000, SDS-PAGE); Sus scrofa [Tardif 2003]
- 32643 Da (x * 32641.6 calculated, x * 32643, mass spectrometry); Homo sapiens [Marcotte 2010]
- 50000 Da (determined by SDS-PAGE and Western Blot analysis); Homo sapiens [Jeulin 2008]
- 50000 Da (x * 77000, recombinant GST-fusion Chk, SDS-PAGE, x * 50000, proteolytic fragment of recombinant GST-fusion Chk, SDS-PAGE); Homo sapiens [Ayrapetov 2003]
- 53000 Da (alternative splicing variant, identified by SDS-PAGE and Western blot analysis); Mus musculus, Rattus norvegicus [Tsuda 2008]
- 54000 Da; Homo sapiens [Cance 1994]
- 56000 Da (determined by SDS-PAGE and Western Blot analysis); Homo sapiens [Ikeda 2008]
- 56000 Da (identified by SDS-PAGE and Western blot analysis); Mus musculus, Rattus norvegicus [Tsuda 2008]
- 57000 Da (x * 57000, calculation from nucleotide sequence); Xenopus laevis [Steele 1989b]
- 58000 Da; Homo sapiens [Islam 1995]
- 60000 Da (determined by SDS-PAGE and Western Blot analysis); Mus musculus, Homo sapiens [Li 2008]
- 60000 Da (x * 60000, calculation from nucleotide sequence); Xenopus laevis [Steele 1985]
- 60368 Da (x * 60368, calculation from nucleotide sequence); Canis lupus familiaris [Zhao 1995]
- 60630 Da (calculation from nucleotide sequence); Mus musculus [Klages 1993]
- 60801 Da (x * 60801, calculation from nucleotide sequence); Homo sapiens [Sukegawa 1987]
- 60911 Da (x * 60911, calculation from nucleotide sequence); Gallus gallus [Zheng 1989]
- 61113 Da (x * 61113, calculation from nucleotide sequence); Avian sarcoma virus [Neckameyer 1985]
- 62000 Da (x * 62000, recombinant Yes-kinase, SDS-PAGE); Danio rerio [Tsai 2005]
- 70000 Da; Homo sapiens [Chan 1992]
- 70000 Da (x * 70000, about, ZAP-70, SDS-PAGE); Homo sapiens [Brdicka 2005]
- 72000 Da; Mus musculus [Turner 1995, Lee 2009a]
- 73620 Da; Homo sapiens [Sato 1994]
- 75000 Da (x * 75000, about, Syk, SDS-PAGE); Mus musculus [Gevrey 2005]
- 77000 Da (x * 77000, recombinant GST-fusion Chk, SDS-PAGE, x * 50000, proteolytic fragment of recombinant GST-fusion Chk, SDS-PAGE); Homo sapiens [Ayrapetov 2003]
- 81000 Da (x * 81000, Wzc and Etk, SDS-PAGE); Escherichia coli K-12 [Lacour 2006]
- 87000 Da (x * 87000, SDS-PAGE); Mus musculus [Honda 1995]
- 90000 Da; Drosophila melanogaster [Sprenger 1993]
- 93000 Da (x * 93000, calculation from nucleotide sequence); Homo sapiens [Alcalay 1990]
- 93390 Da (x * 93390, calculation from nucleotide sequence); Homo sapiens [Alcalay 1990]
- 95000 Da; Homo sapiens [Stephens 1992]
- 95000 Da (x * 95000, calculation from nucleotide sequence); Homo sapiens [Hao 1989]

pH optimum:
- 7 (assay at); Homo sapiens [Chong 2006]
- 7.1 (assay at); Homo sapiens [Kasprzycka 2006]
- 7.2 (assay at); Homo sapiens, Danio rerio [Xu 2004, Backlund 2005, Tsai 2005, Crosby 2003, Dinh 2007]
- 7.2 (in vitro c-Src kinase activity assay); Mus musculus [Lee 2009a]
- 7.2 (in vitro kinase assay); Homo sapiens [Huang 2008]
- 7.2 (phosphorylation assay); Rattus norvegicus [Alvarez 2008]
- 7.4 (assay at); Homo sapiens, Mus musculus [Mikkola 2003, Lamant 2003, Puder 2005, Frenzel 2006, Liu 2006]
- 7.4 (in vitro kinase assay); Homo sapiens [Amanchy 2008]
- 7.4 (in vivo assay at); Homo sapiens [Mahabeleshwar 2003b]
- 7.4 (kinase assay); Mus musculus [Williams 2009]
- 7.4 (tyrosine kinase assay); Homo sapiens [Lin 2008a]
- 7.5 (assay at); Homo sapiens, Danio rerio, Sulfurisphaera tokodaii [Bain 2003, Nore 2003, Grossmann 2004, Lemeer 2007, Hantschel 2007, Sueda 2013]
- 7.5 (kinase assay); Homo sapiens [Xiong 2008]
- 7.6 (assay at); Homo sapiens [Ruschel 2004]
- 7.7 (assay at); Homo sapiens, Escherichia coli K-12 [Mahabeleshwar 2003a, Lacour 2006]
- 8 (assay at); Homo sapiens [Lin 2005a, Lin 2005b, Lin 2003, Lee 2003, Kemble 2006, Lee 2006, Nagar 2006]
- 8 (in vitro assay at); Homo sapiens [Mahabeleshwar 2003b]
- 8.5 (kinase activity assay); Escherichia coli [Lee 2008a]

Temperature optimum:
- 20 °C (phosphorylation assay); Rattus norvegicus [Alvarez 2008]
- 21 °C (assay at room temperature); Homo sapiens [Bain 2003]
- 22 °C (assay at room temperature); Homo sapiens, Mus musculus [Grossmann 2004, Lamant 2003, Puder 2005, Kasprzycka 2006, Gururajan 2007]
- 22 °C (kinase activity assay at room temperature); Escherichia coli [Lee 2008a]
- 23 °C (immune complex kinase assay); Homo sapiens [Anand 2008]
- 25 °C (assay at); Danio rerio [Tsai 2005]
- 30 °C (assay at); Homo sapiens, Sulfurisphaera tokodaii [Lin 2005a, Nam 2004, Xu 2004, Lin 2005b, Ruschel 2004, Backlund 2005, Mikkola 2003, Lin 2003, Crosby 2003, Mahabeleshwar 2003a, Mahabeleshwar 2003b, Lee 2003, Kemble 2006, Chong 2006, Lee 2006, Dinh 2007, Nagar 2006, Sueda 2013]
- 30 °C (in vitro kinase assay); Homo sapiens [Huang 2008, Amanchy 2008]
- 30 °C (kinase assay); Homo sapiens, Mus musculus [Xiong 2008, Williams 2009]
- 37 °C (assay at); Escherichia coli K-12 [Lacour 2006]
- 37 °C (tyrosine kinase assay); Homo sapiens [Lin 2008a]

Storage:
- -80°C, 20 mM MES buffer, pH 6.0, 200 mM NaCl, 10 mM betaMcEtOH, 10% glycerol, 1 mM benzamidine, 0.2 mM PMSF; Homo sapiens [Li 2009]

Crystal structure:
- 1.94 A resolution crystal structure of the Bruton's tyrosine kinase Y551E mutant kinase domain bound to Dasatinib and a 1.6 A resolution crystal structure of the unphosphorylated human wild-type kinase domain bound to 4-amino-5-(4-phenoxyphenyl)-7H-pyrrolospyrimidin-7-yl-cyclopentane; Homo sapiens [Marcotte 2010]
- crystal structure determined at 2.6/2.9 A resolution; Homo sapiens [Sicheri 1997]
- crystal structure of the Abl regulatory region containing the SH3 and SH2 domains; Homo sapiens [Nam 1996]
- crystal structure of the Abl-SH3 domain in complex with the high-affinity peptide ligand p41 at 1.6 A resolution; Homo sapiens [Pisabarro 1998]
- crystal structure of the conserved core of HIV-1 Nef in complex with the SH3 domain of a mutant Fyn, tyrosine kinase; Homo sapiens [Lee 1996]
- crystal structure of the extracellular ligand-binding domain of the type II activin receptor; Mus musculus [Greenwald 1999]
- crystal structure of the phosphotyrosine recognition domain SH2 of v-src complexed with tyrosine-phosphorylated peptides, X-ray crystallography at resolutions of 1.5 and 2.0 A; Rous sarcoma virus [Waksman 1992]
- crystal structure of the SH3 domain; Homo sapiens [Noble 1993]
- crystal structure of the SH3 domain of Csk (c-Src specific tyrosine kinase) has been refined at a resolution of 2.5 A, with an R-factor of 22.4%; Homo sapiens [Borchert 1994]
- crystal structure of the Src SH2 domain complexed with a high affinity 11-residue phosphopeptide, determined at 2.7 A resolution by X-ray diffraction. Crystal structure of Src SH2 in the absence of peptide, determined at 2.5 A resolution; Rous sarcoma virus [Waksman 1993]
- crystal structure of the tandem SH2 domain of Syk complexed with a dually phosphorylated ITAM peptide. The structure is solved by multiple isomorphous replacement at 3.0 A resolution; Homo sapiens [Futterer 1998]
- crystal structure of the unbound SH3 domain from hemopoietic cell kinase Hck; Homo sapiens [Arold 1998]
- determination of the three-dimensional solution structure of the SH2 domain of blk kinase by nuclear magnetic resonance NMR spectroscopy; Mus musculus [Metzler 1996]
- hanging drop vapor diffusion method, using 31% (w/v) methyl ether PEG 5000, 1% (w/v) PEG 8000, 0.2 M Tris-HCl, pH 8.5; Mus musculus [De Lucca 2016]
- high-resolution crystal structures of the complexes between the SH3 domains of Abl and Fyn tyrosine kinases, and two ten-residue proline-rich peptides derived from the SH3-binding proteins 3BP-1 and 3BP-2; Mus musculus [Musacchio 1994]
- high-resolution crystal structures of tyrosine kinase SH3 domain complexed with proline-rich peptides; Homo sapiens [Musacchio 1994]
- in complex with gleevec; Mus musculus, Gallus gallus, Homo sapiens [Lin 2013]

References:
[Nam 1996] Nam, H.J.; Haser, W.G.; Roberts, T.M.; Frederick, C.A. Intramolecular interactions of the regulatory domains of the Bcr-Abl kinase reveal a novel control mechanism (1996), Structure, 4, 1105-1114.
[Pisabarro 1998] Pisabarro, M.T.; Serrano, L.; Wilmanns, M. Crystal structure of the abl-SH3 domain complexed with a designed high-affinity peptide ligand: implications for SH3-ligand interactions (1998), J. Mol. Biol., 281, 513-521.
[Musacchio 1994] Musacchio, A.; Saraste, M.; Wilmanns, M. High-resolution crystal structures of tyrosine kinase SH3 domains complexed with proline-rich peptides (1994), Nat. Struct. Biol., 1, 546-551.
[Williams 1997] Williams, J.C.; Weijland, A.; Gonfloni, S.; Thompson, A.; Courtneidge, S.A.; Superti-Furga, G.; Wierenga, R.K. The 2.35 A crystal structure of the inactivated form of chicken Src: a dynamic molecule with multiple regulatory interactions (1997), J. Mol. Biol., 274, 757-775.
[Waksman 1992] Waksman, G.; Kominos, D.; Robertson, S.C.; Pant, N.; Baltimore, D.; Birge, R.B.; Cowburn, D.; Hanafusa, H.; Mayer, B.J.; Overduin, M.; et al. Crystal structure of the phosphotyrosine recognition domain SH2 of v-src complexed with tyrosine-phosphorylated peptides (1992), Nature, 358, 646-653.
[Waksman 1993] Waksman, G.; Shoelson, S.E.; Pant, N.; Cowburn, D.; Kuriyan, J. Binding of a high affinity phosphotyrosyl peptide to the Src SH2 domain: crystal structures of the complexed and peptide-free forms (1993), Cell, 72, 779-790.
[Neckameyer 1985] Neckameyer, W.S.; Wang, L.H. Nucleotide sequence of avian sarcoma virus UR2 and comparison of its transforming gene with other members of the tyrosine protein kinase oncogene family (1985), J. Virol., 53, 879-884.
[Huang 1984] Huang, C.C.; Hammond, C.; Bishop, J.M. Nucleotide sequence of v-fps in the PRCII strain of avian sarcoma virus (1984), J. Virol., 50, 125-131.
[Hampe 1984] Hampe, A.; Gobet, M.; Sherr, C.J.; Galibert, F. Nucleotide sequence of the feline retroviral oncogene v-fms shows unexpected homology with oncogenes encoding tyrosine-specific protein kinases (1984), Proc. Natl. Acad. Sci. USA, 81, 85-89.
[Semba 1985] Semba, K.; Kamata, N.; Toyoshima, K.; Yamamoto, T. A v-erbB-related protooncogene, c-erbB-2, is distinct from the c-erbB-1/epidermal growth factor-receptor gene and is amplified in a human salivary gland adenocarcinoma (1985), Proc. Natl. Acad. Sci. USA, 82, 6497-6501.
[Lee 1996] Lee, C.H.; Saksela, K.; Mirza, U.A.; Chait, B.T.; Kuriyan, J. Crystal structure of the conserved core of HIV-1 Nef complexed with a Src family SH3 domain (1996), Cell, 85, 931-942.
[Noble 1993] Noble, M.E.; Musacchio, A.; Saraste, M.; Courtneidge, S.A.; Wierenga, R.K. Crystal structure of the SH3 domain in human Fyn; comparison of the three-dimensional structures of SH3 domains in tyrosine kinases and spectrin (1993), EMBO J., 12, 2617-2624.
[Alcalay 1990] Alcalay, M.; Antolini, F.; Van de Ven, W.J.; Lanfrancone, L.; Grignani, F.; Pelicci, P.G. Characterization of human and mouse c-fes cDNA clones and identification of the 5' end of the gene (1990), Oncogene, 5, 267-275.
[Sukegawa 1987] Sukegawa, J.; Semba, K.; Yamanashi, Y.; Nishizawa, M.; Miyajima, N.; Yamamoto, T.; Toyoshima, K. Characterization of cDNA clones for the human c-yes gene (1987), Mol. Cell. Biol., 7, 41-47.
[Arold 1998] Arold, S.; O'Brien, R.; Franken, P.; Strub, M.P.; Hoh, F.; Dumas, C.; Ladbury, J.E. RT loop flexibility enhances the specificity of Src family SH3 domains for HIV-1 Nef (1998), Biochemistry, 37, 14683-14691.
[Sicheri 1997] Sicheri, F.; Moarefi, I.; Kuriyan, J. Crystal structure of the Src family tyrosine kinase Hck (1997), Nature, 385, 602-609.
[Zhang 1997] Zhang, W.; Smithgall, T.E.; Gmeiner, W.H. Sequential assignment and secondary structure determination for the Src homology 2 domain of hematopoietic cellular kinase (1997), FEBS Lett., 406, 131-135.
[Zheng 1989] Zheng, X.F.; Podell, S.; Sefton, B.M.; Kaplan, P.L. The sequence of chicken c-yes and p61c-yes (1989), Oncogene, 4, 99-104.
[Steele 1989b] Steele, R.E.; Unger, T.F.; Mardis, M.J.; Fero, J.B. The two Xenopus laevis SRC genes are co-expressed and each produces functional pp60src (1989), J. Biol. Chem., 264, 10649-10653.
[Steele 1985] Steele, R.E. Two divergent cellular src genes are expressed in Xenopus laevis (1985), Nucleic Acids Res., 13, 1747-1761.
[Metzler 1996] Metzler, W.J.; Leiting, B.; Pryor, K.; Mueller, L.; Farmer, B.T. The three-dimensional solution structure of the SH2 domain from p55blk kinase (1996), Biochemistry, 35, 6201-6211.
[Hao 1989] Hao, Q.L.; Heisterkamp, N.; Groffen, J. Isolation and sequence analysis of a novel human tyrosine kinase gene (1989), Mol. Cell. Biol., 9, 1587-1593.
[Sprenger 1993] Sprenger, F.; Trosclair, M.M.; Morrison, D.K. Biochemical analysis of torso and D-raf during Drosophila embryogenesis: implications for terminal signal transduction (1993), Mol. Cell. Biol., 13, 1163-1172.
[Wilks 1991] Wilks, A.F.; Harpur, A.G.; Kurban, R.R.; Ralph, S.J.; Zurcher, G.; Ziemiecki, A. Two novel protein-tyrosine kinases, each with a second phosphotransferase-related catalytic domain, define a new class of protein kinase (1991), Mol. Cell. Biol., 11, 2057-2065.
[Borchert 1994] Borchert, T.V.; Mathieu, M.; Zeelen, J.P.; Courtneidge, S.A.; Wierenga, R.K. The crystal structure of human CskSH3: structural diversity near the RT-Src and n-Src loop (1994), FEBS Lett., 341, 79-85.
[Sato 1994] Sato, K.; Mano, H.; Ariyama, T.; Inazawa, J.; Yazaki, Y.; Hirai, H. Molecular cloning and analysis of the human Tec protein-tyrosine kinase (1994), Leukemia, 8, 1663-1672.
[Cance 1994] Cance, W.G.; Craven, R.J.; Bergman, M.; Xu, L.; Alitalo, K.; Liu, E.T. Rak, a novel nuclear tyrosine kinase expressed in epithelial cells (1994), Cell Growth Differ., 5, 1347-1355.
[Chan 1992] Chan, A.C.; Iwashima, M.; Turck, C.W.; Weiss, A. ZAP-70: a 70 kd protein-tyrosine kinase that associates with the TCR zeta chain (1992), Cell, 71, 649-662.
[Futterer 1998] Futterer, K.; Wong, J.; Grucza, R.A.; Chan, A.C.; Waksman, G. Structural basis for Syk tyrosine kinase ubiquity in signal transduction pathways revealed by the crystal structure of its regulatory SH2 domains bound to a dually phosphorylated ITAM peptide (1998), J. Mol. Biol., 281, 523-537.
[Turner 1995] Turner, M.; Mee, P.J.; Costello, P.S.; Williams, O.; Price, A.A.; Duddy, L.P.; Furlong, M.T.; Geahlen, R.L.; Tybulewicz, V.L. Perinatal lethality and blocked B-cell development in mice lacking the tyrosine kinase Syk (1995), Nature, 378, 298-302.
[Islam 1995] Islam, K.B.; Rabbani, H.; Larsson, C.; Sanders, R.; Smith, C.I. Molecular cloning, characterization, and chromosomal localization of a human lymphoid tyrosine kinase related to murine Blk (1995), J. Immunol., 154, 1265-1272.
[Kawamura 1994] Kawamura, M.; McVicar, D.W.; Johnston, J.A.; Blake, T.B.; Chen, Y.Q.; Lal, B.K.; Lloyd, A.R.; Kelvin, D.J.; Staples, J.E.; Ortaldo, J.R.; et al. Molecular cloning of L-JAK, a Janus family protein-tyrosine kinase expressed in natural killer cells and activated leukocytes (1994), Proc. Natl. Acad. Sci. USA, 91, 6374-6378.
[Klages 1993] Klages, S.; Adam, D.; Eiseman, E.; Fargnoli, J.; Dymecki, S.M.; Desiderio, S.V.; Bolen, J.B. Molecular cloning and analysis of cDNA encoding the murine c-yes tyrosine protein kinase (1993), Oncogene, 8, 713-719.
[Zhao 1995] Zhao, D.M.; Tateyama, S.; Miyoshi, N.; Uchida, K.; Yamaguchi, R.; Yamagami, T.; Hayashi, T. Sequence of the canine c-yes proto-oncogene (1995), Res. Vet. Sci., 59, 230-233.
[Adams 2001] Adams, J.A. Kinetic and catalytic mechanisms of protein kinases (2001), Chem. Rev., 101, 2271-2290.
[Greenwald 1999] Greenwald, J.; Fischer, W.H.; Vale, W.W.; Choe, S. Three-finger toxin fold for the extracellular ligand-binding domain of the type II activin receptor serine kinase (1999), Nat. Struct. Biol., 6, 18-22.
[Stephens 1992] Stephens, R.M.; Sithanandam, G.; Copeland, T.D.; Kaplan, D.R.; Rapp, U.R.; Morrison, D.K. 95-Kilodalton B-Raf serine/threonine kinase: identification of the protein and its major autophosphorylation site (1992), Mol. Cell. Biol., 12, 3733-3742.
[Honda 1995] Honda, R.; Tanaka, H.; Ohba, Y.; Yasuda, H. Mouse p87wee1 kinase is regulated by M-phase specific phosphorylation (1995), Chromosome Res., 3, 300-308.
[Roskoski 2004] Roskoski, R.Jr. Src protein-tyrosine kinase structure and regulation (2004), Biochem. Biophys. Res. Commun., 324, 1155-1164.
[Bain 2003] Bain, J.; McLauchlan, H.; Elliott, M.; Cohen, P. The specificities of protein kinase inhibitors: an update (2003), Biochem. J., 371, 199-204.
[Piccardoni 2004] Piccardoni, P.; Manarini, S.; Federico, L.; Bagoly, Z.; Pecce, R.; Martelli, N.; Piccoli, A.; Totani, L.; Cerletti, C.; Evangelista, V. SRC-dependent outside-in signalling is a key step in the process of autoregulation of beta2 integrins in polymorphonuclear cells (2004), Biochem. J., 380, 57-65.
[Lin 2005a] Lin, X.; Ayrapetov, M.K.; Lee, S.; Parang, K.; Sun, G. Probing the communication between the regulatory and catalytic domains of a protein tyrosine kinase, Csk (2005), Biochemistry, 44, 1561-1567.
[Nore 2003] Nore, B.F.; Mattsson, P.T.; Antonsson, P.; Backesjo, C.M.; Westlund, A.; Lennartsson, J.; Hansson, H.; Low, P.; Ronnstrand, L.; Smith, C.I. Identification of phosphorylation sites within the SH3 domains of Tec family tyrosine kinases (2003), Biochim. Biophys. Acta, 1645, 123-132.
[Chong 2005] Chong, Y.P.; Ia, K.K.; Mulhern, T.D.; Cheng, H.C. Endogenous and synthetic inhibitors of the Src-family protein tyrosine kinases (2005), Biochim. Biophys. Acta, 1754, 210-220.
[Tardif 2003] Tardif, S.; Dube, C.; Bailey, J.L. Porcine sperm capacitation and tyrosine kinase activity are dependent on bicarbonate and calcium but protein tyrosine phosphorylation is only associated with calcium (2003), Biol. Reprod., 68, 207-213.
[Nam 2004] Nam, N.H.; Lee, S.; Ye, G.; Sun, G.; Parang, K. ATP-phosphopeptide conjugates as inhibitors of Src tyrosine kinases (2004), Bioorg. Med. Chem., 12, 5753-5766.
[Xu 2004] Xu, J.; Sun, L.; Ghosh, I.; Xu, M.Q. Western blot analysis of Src kinase assays using peptide substrates ligated to a carrier protein (2004), Biotechniques, 36; 976-978, 980-971.
[Lin 2005b] Lin, X.; Ayrapetov, M.K.; Sun, G. Characterization of the interactions between the active site of a protein tyrosine kinase and a divalent metal activator (2005), BMC Biochem., 6, 25.
[Ruschel 2004] Ruschel, A.; Ullrich, A. Protein tyrosine kinase Syk modulates EGFR signalling in human mammary epithelial cells (2004), Cell. Signal., 16, 1249-1261.
[Backlund 2005] Backlund, M.; Ingelman-Sundberg, M. Regulation of aryl hydrocarbon receptor signal transduction by protein tyrosine kinases (2005), Cell. Signal., 17, 39-48.
[Tsai 2005] Tsai, W.B.; Zhang, X.; Sharma, D.; Wu, W.; Kinsey, W.H. Role of Yes kinase during early zebrafish development (2005), Dev. Biol., 277, 129-141.
[Mikkola 2003] Mikkola, E.T.; Bergman, M. Conserved hydrophobicity in the SH2-kinase linker is required for catalytic activity of Csk and CHK (2003), FEBS Lett., 544, 11-14.
[Grossmann 2004] Grossmann, A.H.; Kolibaba, K.S.; Willis, S.G.; Corbin, A.S.; Langdon, W.S.; Deininger, M.W.; Druker, B.J. Catalytic domains of tyrosine kinases determine the phosphorylation sites within c-Cbl (2004), FEBS Lett., 577, 555-562.
[Lamant 2003] Lamant, L.; Gascoyne, R.D.; Duplantier, M.M.; Armstrong, F.; Raghab, A.; Chhanabhai, M.; Rajcan-Separovic, E.; Raghab, J.; Delsol, G.; Espinos, E. Non-muscle myosin heavy chain (MYH9): a new partner fused to ALK in anaplastic large cell lymphoma (2003), Genes Chromosomes Cancer, 37, 427-432.
[Lin 2003] Lin, X.; Lee, S.; Sun, G. Functions of the activation loop in Csk protein-tyrosine kinase (2003), J. Biol. Chem., 278, 24072-24077.
[Crosby 2003] Crosby, D.; Poole, A.W. Physical and functional interaction between protein kinase C delta and Fyn tyrosine kinase in human platelets (2003), J. Biol. Chem., 278, 24533-24541.
[Mahabeleshwar 2003a] Mahabeleshwar, G.H.; Kundu, G.C. Tyrosine kinase p56lck regulates cell motility and nuclear factor kappaB-mediated secretion of urokinase type plasminogen activator through tyrosine phosphorylation of IkappaBalpha following hypoxia/reoxygenation (2003), J. Biol. Chem., 278, 52598-52612.
[Mahabeleshwar 2003b] Mahabeleshwar, G.H.; Kundu, G.C. Syk, a protein-tyrosine kinase, suppresses the cell motility and nuclear factor kappa B-mediated secretion of urokinase type plasminogen activator by inhibiting the phosphatidylinositol 3'-kinase activity in breast cancer cells (2003), J. Biol. Chem., 278, 6209-6221.
[Gevrey 2005] Gevrey, J.C.; Isaac, B.M.; Cox, D. Syk is required for monocyte/macrophage chemotaxis to CX3CL1 (Fractalkine) (2005), J. Immunol., 175, 3737-3745.
[Puder 2005] Puder, C.; Wagner, K.; Vettermann, R.; Hauptmann, R.; Potterat, O. Terphenylquinone inhibitors of the Src protein tyrosine kinase from Stilbella sp (2005), J. Nat. Prod., 68, 323-326.
[Brdicka 2005] Brdicka, T.; Kadlecek, T.A.; Roose, J.P.; Pastuszak, A.W.; Weiss, A. Intramolecular regulatory switch in ZAP-70: analogy with receptor tyrosine kinases (2005), Mol. Cell. Biol., 25, 4924-4933.
[Lee 2003] Lee, S.; Lin, X.; Nam, N.H.; Parang, K.; Sun, G. Determination of the substrate-docking site of protein tyrosine kinase C-terminal Src kinase (2003), Proc. Natl. Acad. Sci. USA, 100, 14707-14712.
[Ayrapetov 2003] Ayrapetov, M.K.; Lee, S.; Sun, G. Expression, purification, and biochemical characterization of Chk, a soluble protein tyrosine kinase (2003), Protein Expr. Purif., 29, 148-155.
[Gnemmi 2007] Gnemmi, I.; Scotti, C.; Cappelletti, D.; Canonico, P.L.; Condorelli, F.; Rosano, C. Expression, purification and preliminary crystallographic studies on the catalytic region of the nonreceptor tyrosine kinase Fes (2007), Acta Crystallogr. Sect. F, 63, 18-20.
[Kasprzycka 2006] Kasprzycka, M.; Majewski, M.; Wang, Z.J.; Ptasznik, A.; Wysocka, M.; Zhang, Q.; Marzec, M.; Gimotty, P.; Crompton, M.R.; Wasik, M.A. Expression and oncogenic role of Brk (PTK6/Sik) protein tyrosine kinase in lymphocytes (2006), Am. J. Pathol., 168, 1631-1641.
[Okutani 2006] Okutani, D.; Lodyga, M.; Han, B.; Liu, M. Src protein tyrosine kinase family and acute inflammatory responses (2006), Am. J. Physiol. Lung Cell Mol. Physiol., 291, L129-L141.
[Kemble 2006] Kemble, D.J.; Wang, Y.H.; Sun, G. Bacterial expression and characterization of catalytic loop mutants of SRC protein tyrosine kinase (2006), Biochemistry, 45, 14749-14754.
[Wallace 2006] Wallace, T.A.; Sayeski, P.P. Jak2 tyrosine kinase: a mediator of both housekeeping and ligand-dependent gene expression? (2006), Cell Biochem. Biophys., 44, 213-222.
[Angelucci 2007] Angelucci, A.; Bologna, M. Targeting vascular cell migration as a strategy for blocking angiogenesis: the central role of focal adhesion protein tyrosine kinase family (2007), Curr. Pharm. Des., 13, 2129-2145.
[Frenzel 2006] Frenzel, K.; Wallace, T.A.; McDoom, I.; Xiao, H.D.; Capecchi, M.R.; Bernstein, K.E.; Sayeski, P.P. A functional Jak2 tyrosine kinase domain is essential for mouse development (2006), Exp. Cell Res., 312, 2735-2744.
[Liu 2006] Liu, H.; Nakazawa, T.; Tezuka, T.; Yamamoto, T. Physical and functional interaction of Fyn tyrosine kinase with a brain-enriched Rho GTPase-activating protein TCGAP (2006), J. Biol. Chem., 281, 23611-23619.
[Chong 2006] Chong, Y.P.; Chan, A.S.; Chan, K.C.; Williamson, N.A.; Lerner, E.C.; Smithgall, T.E.; Bjorge, J.D.; Fujita, D.J.; Purcell, A.W.; Scholz, G.; Mulhern, T.D.; Cheng, H.C. C-terminal Src kinase-homologous kinase (CHK), a unique inhibitor inactivating multiple active conformations of Src family tyrosine kinases (2006), J. Biol. Chem., 281, 32988-32999.
[Lee 2006] Lee, S.; Ayrapetov, M.K.; Kemble, D.J.; Parang, K.; Sun, G. Docking-based substrate recognition by the catalytic domain of a protein tyrosine kinase, C-terminal Src kinase (Csk) (2006), J. Biol. Chem., 281, 8183-8189.
[Dinh 2007] Dinh, M.; Grunberger, D.; Ho, H.; Tsing, S.Y.; Shaw, D.; Lee, S.; Barnett, J.; Hill, R.J.; Swinney, D.C.; Bradshaw, J.M. Activation mechanism and steady state kinetics of Brutons tyrosine kinase (2007), J. Biol. Chem., 282, 8768-8776.
[Gururajan 2007] Gururajan, M.; Dasu, T.; Shahidain, S.; Jennings, C.D.; Robertson, D.A.; Rangnekar, V.M.; Bondada, S. Spleen tyrosine kinase (Syk), a novel target of curcumin, is required for B lymphoma growth (2007), J. Immunol., 178, 111-121.
[Beacham 2007] Beacham, D.; Ahn, M.; Catterall, W.A.; Scheuer, T. Sites and molecular mechanisms of modulation of Na(V)1.2 channels by Fyn tyrosine kinase (2007), J. Neurosci., 27, 11543-11551.
[Nagar 2006] Nagar, B.; Hantschel, O.; Seeliger, M.; Davies, J.M.; Weis, W.I.; Superti-Furga, G.; Kuriyan, J. Organization of the SH3-SH2 unit in active and inactive forms of the c-Abl tyrosine kinase (2006), Mol. Cell, 21, 787-798.
[Lemeer 2007] Lemeer, S.; Jopling, C.; Naji, F.; Ruijtenbeek, R.; Slijper, M.; Heck, A.J.; den Hertog, J. Protein-tyrosine kinase activity profiling in knock down zebrafish embryos (2007), PLoS ONE, 7, 581.
[Hantschel 2007] Hantschel, O.; Rix, U.; Schmidt, U.; Buerckstuemmer, T.; Kneidinger, M.; Schuetze, G.; Colinge, J.; Bennett, K.L.; Ellmeier, W.; Valent, P.; Superti-Furga, G. The Btk tyrosine kinase is a major target of the Bcr-Abl inhibitor dasatinib (2007), Proc. Natl. Acad. Sci. USA, 104, 13283-13288.
[Lacour 2006] Lacour, S.; Doublet, P.; Obadia, B.; Cozzone, A.J.; Grangeasse, C. A novel role for protein-tyrosine kinase Etk from Escherichia coli K-12 related to polymyxin resistance (2006), Res. Microbiol., 157, 637-641.
[Li 2008] Li, C.H.; Zhang, Q.; Teng, B.; Mustafa, S.J.; Huang, J.Y.; Yu, H.G. Src tyrosine kinase alters gating of hyperpolarization-activated HCN4 pacemaker channel through Tyr531 (2008), Am. J. Physiol. Cell Physiol., 294, C355-C362.
[Jeulin 2008] Jeulin, C.; Seltzer, V.; Bailbe, D.; Andreau, K.; Marano, F. EGF mediates calcium-activated chloride channel activation in the human bronchial epithelial cell line 16HBE14o-: involvement of tyrosine kinase p60c-src (2008), Am. J. Physiol. Lung Cell Mol. Physiol., 295, L489-L496.
[Li 2009] Li, M.; Luraghi, P.; Amour, A.; Qian, X.D.; Carter, P.S.; Clark, C.J.; Deakin, A.; Denyer, J.; Hobbs, C.I.; Surby, M.; Patel, V.K.; Schaefer, E.M. Kinetic assay for characterization of spleen tyrosine kinase activity and inhibition with recombinant kinase and crude cell lysates (2009), Anal. Biochem., 384, 56-67.
[Murayama 2008] Murayama, K.; Kato-Murayama, M.; Mishima, C.; Akasaka, R.; Shirouzu, M.; Fukui, Y.; Yokoyama, S. Crystal structure of the Brutons tyrosine kinase PH domain with phosphatidylinositol (2008), Biochem. Biophys. Res. Commun., 377, 23-28.
[Xiong 2008] Xiong, X.; Cui, P.; Hossain, S.; Xu, R.; Warner, B.; Guo, X.; An, X.; Debnath, A.K.; Cowburn, D.; Kotula, L. Allosteric inhibition of the nonMyristoylated c-Abl tyrosine kinase by phosphopeptides derived from Abi1/Hssh3bp1 (2008), Biochim. Biophys. Acta, 1783, 737-747.
[Huang 2008] Huang, Y.; Comiskey, E.O.; Dupree, R.S.; Li, S.; Koleske, A.J.; Burkhardt, J.K. The c-Abl tyrosine kinase regulates actin remodeling at the immune synapse (2008), Blood, 112, 111-119.
[Lee 2008a] Lee, D.C.; Zheng, J.; She, Y.M.; Jia, Z. Structure of Escherichia coli tyrosine kinase Etk reveals a novel activation mechanism (2008), EMBO J., 27, 1758-1766.
[Ikeda 2008] Ikeda, K.; Nakayama, Y.; Togashi, Y.; Obata, Y.; Kuga, T.; Kasahara, K.; Fukumoto, Y.; Yamaguchi, N. Nuclear localization of Lyn tyrosine kinase mediated by inhibition of its kinase activity (2008), Exp. Cell Res., 314, 3392-3404.
[Tsuda 2008] Tsuda, M.; Tozaki-Saitoh, H.; Masuda, T.; Toyomitsu, E.; Tezuka, T.; Yamamoto, T.; Inoue, K. Lyn tyrosine kinase is required for P2X(4) receptor upregulation and neuropathic pain after peripheral nerve injury (2008), Glia, 56, 50-58.
[Lee 2009a] Lee, Y.G.; Chain, B.M.; Cho, J.Y. Distinct role of spleen tyrosine kinase in the early phosphorylation of inhibitor of kappaBalpha via activation of the phosphoinositide-3-kinase and Akt pathways (2009), Int. J. Biochem. Cell Biol., 41, 811-821.
[Williams 2009] Williams, N.K.; Lucet, I.S.; Klinken, S.P.; Ingley, E.; Rossjohn, J. Crystal structures of the Lyn protein tyrosine kinase domain in its apo- and inhibitor-bound state (2009), J. Biol. Chem., 284, 284-291.
[Alvarez 2008] Alvarez, S.E.; Seguin, L.R.; Villarreal, R.S.; Nahmias, C.; Ciuffo, G.M. Involvement of c-Src tyrosine kinase in SHP-1 phosphatase activation by Ang II AT2 receptors in rat fetal tissues (2008), J. Cell. Biochem., 105, 703-711.
[Anand 2008] Anand, A.R.; Cucchiarini, M.; Terwilliger, E.F.; Ganju, R.K. The tyrosine kinase Pyk2 mediates lipopolysaccharide-induced IL-8 expression in human endothelial cells (2008), J. Immunol., 180, 5636-5644.
[Lin 2008a] Lin, L.G.; Xie, H.; Li, H.L.; Tong, L.J.; Tang, C.P.; Ke, C.Q.; Liu, Q.F.; Lin, L.P.; Geng, M.Y.; Jiang, H.; Zhao, W.M.; Ding, J.; Ye, Y. Naturally occurring homoisoflavonoids function as potent protein tyrosine kinase inhibitors by c-Src-based high-throughput screening (2008), J. Med. Chem., 51, 4419-4429.
[Shani 2009] Shani, V.; Bromberg, Y.; Sperling, O.; Zoref-Shani, E. Involvement of Src Tyrosine Kinases (SFKs) and of Focal Adhesion Kinase (FAK) in the injurious mechanism in rat primary neuronal cultures exposed to chemical ischemia (2009), J. Mol. Neurosci., 37, 50-59.
[Amanchy 2008] Amanchy, R.; Zhong, J.; Molina, H.; Chaerkady, R.; Iwahori, A.; Kalume, D.E.; Gr?nborg, M.; Joore, J.; Cope, L.; Pandey, A. Identification of c-Src tyrosine kinase substrates using mass spectrometry and peptide microarrays (2008), J. Proteome Res., 7, 3900-3910.
[Bordeleau 2008] Bordeleau, L.J.; Leclerc, P. Expression of hck-tr, a truncated form of the src-related tyrosine kinase hck, in bovine spermatozoa and testis (2008), Mol. Reprod. Dev., 75, 828-837.
[Marcotte 2010] Marcotte, D.; Liu, Y.; Arduini, R.; Hession, C.; Miatkowski, K.; Wildes, C.; Cullen, P.; Hong, V.; Hopkins, B.; Mertsching, E.; Jenkins, T.; Romanowski, M.; Baker, D.; Silvian, L. Structures of human Bruton's tyrosine kinase in active and inactive conformations suggest a mechanism of activation for TEC family kinases (2010), Protein Sci., 19, 429-439.
[Sueda 2013] Sueda, S.; Shinboku, Y.; Kusaba, T. An SH2 domain-based tyrosine kinase assay using biotin ligase modified with a terbium(III) complex (2013), Anal. Sci., 29, 491-497.
[Lin 2013] Lin, Y.L.; Roux, B. Computational analysis of the binding specificity of Gleevec to Abl, c-Kit, Lck, and c-Src tyrosine kinases (2013), J. Am. Chem. Soc., 135, 14741-14753.
[Montresor 2013] Montresor, A.; Bolomini-Vittori, M.; Toffali, L.; Rossi, B.; Constantin, G.; Laudanna, C. JAK tyrosine kinases promote hierarchical activation of Rho and Rap modules of integrin activation (2013), J. Cell Biol., 203, 1003-1019.
[De Lucca 2016] De Lucca, G.; Shi, Q.; Liu, Q.; Batt, D.; Beaudoin Bertrand, M.; Rampulla, R.; Mathur, A.; Discenza, L.; DArienzo, C.; Dai, J.; Obermeier, M.; Vickery, R.; Zhang, Y.; Yang, Z.; Marathe, P.; Tebben, A.; Muckelbauer, J.; Chang, C.; Zhang, H.; Gillooly, K.; Small molecule reversible inhibitors of Bruton's tyrosine kinase (BTK): structure-activity relationships leading to the identification of 7-(2-hydroxypropan-2-yl)-4-[2-methyl-3-(4-oxo-3,4-dihydroquinazolin-3-yl)phenyl]-9H-carbazole-1-carboxamide (BMS-935177) (2016), J. Med. Chem., 59, 7915-7935.